MNXR206963: reaction in the MetaNetX namespace

Reaction: phosphatidate(2-) + N-tetradecanoylethanolamine = PE(12:0/0:0) + H2O
Not balanced or not checked.
Compounds:
- phosphatidate(2-) (MNXM1564049; vmhM:pa_hs), C5H5O8P*2, charge -2, SMILES [*]C(=O)OCC(COP(=O)([O-])[O-])OC([*])=O
- N-tetradecanoylethanolamine (MNXM62840; chebi:85262), C16H33NO2, charge 0, SMILES CCCCCCCCCCCCCC(=O)NCCO
- PE(12:0/0:0) (MNXM32692; chebi:168574), C17H36NO7P, charge 0, SMILES CCCCCCCCCCCC(=O)OC[C@@H](O)COP(=O)(O)OCCN
- H2O (WATER; mnx:WATER), H2O, charge 0, SMILES [H]O[H]

The same reaction in each source database:
- VMH TETDECAETH: Water + 1-Didecanoylglycerophosphoethanolamine (C12:0 Pe) => phosphatidate(2-) + C14:0-Ethanolamide, Tetradecanoyl Ethanolamide
